Organism: Homo sapiens

Regulation collected from pathway and interaction resources:
- NEDD4 (E3 ubiquitin-protein ligase NEDD4) inhibits [this gene product] [SIGNOR; PMID 22768111]
- TRIM28 (Transcription intermediary factor 1-beta) regulates transcription of [this gene product] [PAZAR; PMID 17542650]
- hsa-miR-20;hsa-miR-20a targets the mRNA of [this gene product] [miRTarBase; PMID 27499703]
- Binding partners, no direction known: MAP4K4 [SPIKE; PMID 20936779]

Intercellular roles and location: intracellular, transmembrane

Target: KIF26B
Identifier: Q2KJY2
Protein name: Kinesin-like protein KIF26B